Target: LRIG3
Organism: Homo sapiens
Identifier: Q6UXM1
Protein name: Leucine-rich repeats and immunoglobulin-like domains protein 3

Regulation collected from pathway and interaction resources:
- AR (Androgen receptor) regulates transcription of LRIG3 [HTRIdb; PMID 20610535]
- Binding partners, no direction known: LRIG1 [HINT, IntAct; PMID 23723069, 33961781]

Intercellular roles and location: cell surface, ecm, extracellular, intracellular, plasma membrane, plasma membrane transmembrane, transmembrane, transmembrane predicted